Fluorobenzoate degradation
KEGG reference pathway map00364
Class: Metabolism > Xenobiotics biodegradation and metabolism

Reactions
* 2-Chlorobenzoate => Catechol. Reaction R01033: 2-Chlorobenzoate + Oxygen + NADH <=> Cl- + Catechol + NAD+ + CO2 [EC 1.14.12.13]. Catalysed by 2-halobenzoate 1,2-dioxygenase large subunit (cbdA, K08686); 2-halobenzoate 1,2-dioxygenase small subunit (cbdB, K20808); 2-halobenzoate 1,2-dioxygenase electron transfer component (cbdC, K20809).
* 4-Chlorobenzoate => 4-Chlorobenzoyl-CoA. Reaction R03932: ATP + 4-Chlorobenzoate + CoA <=> AMP + Diphosphate + 4-Chlorobenzoyl-CoA [EC 6.2.1.33]. Catalysed by 4-chlorobenzoate-CoA ligase (fcbA, K14417).
* 4-Chlorobenzoyl-CoA => 4-Hydroxybenzoyl-CoA. Reaction R04101: 4-Chlorobenzoyl-CoA + H2O <=> 4-Hydroxybenzoyl-CoA + Cl- + H+ [EC 3.8.1.7]. Catalysed by 4-chlorobenzoyl-CoA dehalogenase (fcbB, K14418).
* Bromoxynil => 3,5-Dibromo-4-hydroxybenzoate. Reaction R04349: Bromoxynil + 2 H2O <=> 3,5-Dibromo-4-hydroxybenzoate + Ammonia [EC 3.5.5.6]. Catalysed by bromoxynil nitrilase (bxn, K20806).
* Reaction R07783: 3,5-Dibromo-4-hydroxybenzoate <=> 2,6-Dibromophenol.
* Reaction R07784: 2,6-Dibromophenol <=> 2,6-Dibromohydroquinone.
* Reaction R07785: 2,6-Dibromohydroquinone <=> 2-Bromomaleylacetate.
* 2-Bromomaleylacetate => 2-Maleylacetate. Reaction R07781: 2-Bromomaleylacetate + NADH + H+ <=> 2-Maleylacetate + NAD+ + Bromide [EC 1.3.1.32]. Catalysed by maleylacetate reductase (K00217).
* 2,4-Dichlorobenzoate => 2,4-Dichlorobenzoyl-CoA. Reaction R05451: CoA + ATP + 2,4-Dichlorobenzoate <=> Diphosphate + 2,4-Dichlorobenzoyl-CoA + AMP [EC 6.2.1.-].
* 2,4-Dichlorobenzoyl-CoA => 4-Chlorobenzoyl-CoA. Reaction R05276: 4-Chlorobenzoyl-CoA + Hydrochloric acid + NADP+ <=> 2,4-Dichlorobenzoyl-CoA + NADPH + H+ [EC 1.21.1.2]. Enzyme: 2,4-dichlorobenzoyl-CoA reductase.
* Bromoxynil => 2,6-Dibromohydroquinone. Reaction R07779: Bromoxynil + 2 NADPH + 2 H+ + Oxygen <=> 2,6-Dibromohydroquinone + 2 NADP+ + Hydrogen cyanide + H2O [EC 1.14.13.50]. Catalysed by pentachlorophenol monooxygenase (pcpB, K03391).
* Bromoxynil => 3,5-Dibromo-4-hydroxybenzamide. Reaction R07780: Bromoxynil + H2O <=> 3,5-Dibromo-4-hydroxybenzamide [EC 4.2.1.84]. Catalysed by nitrile hydratase subunit alpha (nthA, K01721); nitrile hydratase subunit beta (nthB, K20807).
* 3,5-Dibromo-4-hydroxybenzamide => 3,5-Dibromo-4-hydroxybenzoate. Reaction R07782: 3,5-Dibromo-4-hydroxybenzamide + H2O <=> 3,5-Dibromo-4-hydroxybenzoate + Ammonia [EC 3.5.1.-].
* 2-Fluorobenzoate => 2-Fluorocyclohexadiene-cis,cis-1,2-diol-1-carboxylate. Reaction R08100: 2-Fluorobenzoate + NADH + H+ + Oxygen <=> 2-Fluorocyclohexadiene-cis,cis-1,2-diol-1-carboxylate + NAD+ [EC 1.14.12.10]. Catalysed by benzoate/toluate 1,2-dioxygenase subunit alpha (benA-xylX, K05549); benzoate/toluate 1,2-dioxygenase subunit beta (benB-xylY, K05550); benzoate/toluate 1,2-dioxygenase reductase component (benC-xylZ, K05784).
* Reaction R08122: 2-Fluorocyclohexadiene-cis,cis-1,2-diol-1-carboxylate <=> Catechol [EC 1.3.1.-].
* 2-Fluorobenzoate => 6-Fluorocyclohexadiene-cis,cis-1,2-diol-1-carboxylate. Reaction R08101: 2-Fluorobenzoate + NADH + H+ + Oxygen <=> 6-Fluorocyclohexadiene-cis,cis-1,2-diol-1-carboxylate + NAD+ [EC 1.14.12.10]. Catalysed by benzoate/toluate 1,2-dioxygenase subunit alpha (benA-xylX, K05549); benzoate/toluate 1,2-dioxygenase subunit beta (benB-xylY, K05550); benzoate/toluate 1,2-dioxygenase reductase component (benC-xylZ, K05784).
* Reaction R08123: 6-Fluorocyclohexadiene-cis,cis-1,2-diol-1-carboxylate <=> 3-Fluorocatechol [EC 1.3.1.-].
* 3-Fluorocatechol => 2-Fluoro-cis,cis-muconate. Reaction R08114: 3-Fluorocatechol + Oxygen <=> 2-Fluoro-cis,cis-muconate [EC 1.13.11.1]. Catalysed by catechol 1,2-dioxygenase (catA, K03381).
* Reaction R08119: 2-Fluoro-cis,cis-muconate <=> 5-Fluoromuconolactone [EC 5.5.1.7]. Catalysed by chloromuconate cycloisomerase (K01860).
* 5-Fluoromuconolactone => 2-Maleylacetate. Reaction R08120: 5-Fluoromuconolactone + H2O <=> 2-Maleylacetate + Hydrofluoric acid [EC 3.1.1.45]. Catalysed by carboxymethylenebutenolidase (clcD, K01061). Genes: human CMBL; budding yeast YDL086W; Arabidopsis AT2G32520; E. coli ysgA.
* Fluorobenzene => 4-Fluorocyclohexadiene-cis,cis-1,2-diol. Reaction R08103: Fluorobenzene + NADH + Oxygen + H+ <=> 4-Fluorocyclohexadiene-cis,cis-1,2-diol + NAD+ [EC 1.14.12.-].
* 4-Fluorocyclohexadiene-cis,cis-1,2-diol => 4-Fluorocatechol. Reaction R08105: 4-Fluorocyclohexadiene-cis,cis-1,2-diol + NAD+ <=> 4-Fluorocatechol + NADH + H+ [EC 1.3.1.-].
* 4-Fluorocatechol => 3-Fluoro-cis,cis-muconate. Reaction R08115: 4-Fluorocatechol + Oxygen <=> 3-Fluoro-cis,cis-muconate [EC 1.13.11.1]. Catalysed by catechol 1,2-dioxygenase (catA, K03381).
* Reaction R08116: 3-Fluoro-cis,cis-muconate <=> 4-Fluoromuconolactone [EC 5.5.1.1]. Catalysed by muconate cycloisomerase (catB, K01856).
* 4-Fluoromuconolactone => 2-Maleylacetate. Reaction R08121: 4-Fluoromuconolactone + H2O <=> 2-Maleylacetate + Hydrofluoric acid [EC 3.1.1.45]. Catalysed by carboxymethylenebutenolidase (clcD, K01061). Genes: human CMBL; budding yeast YDL086W; Arabidopsis AT2G32520; E. coli ysgA.
* Fluorobenzene => 1-Fluorocyclohexadiene-cis,cis-1,2-diol. Reaction R08104: Fluorobenzene + NADH + H+ + Oxygen <=> 1-Fluorocyclohexadiene-cis,cis-1,2-diol + NAD+ [EC 1.14.12.-].
* 1-Fluorocyclohexadiene-cis,cis-1,2-diol => Catechol. Reaction R08106: 1-Fluorocyclohexadiene-cis,cis-1,2-diol <=> Catechol + Hydrofluoric acid. Non-enzymatic.
* 3-Fluorobenzoate => 3-Fluorocyclohexadiene-cis,cis-1,2-diol-1-carboxylate. Reaction R08108: 3-Fluorobenzoate + NADH + Oxygen + H+ <=> 3-Fluorocyclohexadiene-cis,cis-1,2-diol-1-carboxylate + NAD+ [EC 1.14.12.10]. Catalysed by benzoate/toluate 1,2-dioxygenase subunit alpha (benA-xylX, K05549); benzoate/toluate 1,2-dioxygenase subunit beta (benB-xylY, K05550); benzoate/toluate 1,2-dioxygenase reductase component (benC-xylZ, K05784).
* 3-Fluorocyclohexadiene-cis,cis-1,2-diol-1-carboxylate => 3-Fluorocatechol. Reaction R08111: 3-Fluorocyclohexadiene-cis,cis-1,2-diol-1-carboxylate + NAD+ <=> 3-Fluorocatechol + NADH + CO2 + H+ [EC 1.3.1.25]. Catalysed by dihydroxycyclohexadiene carboxylate dehydrogenase (benD-xylL, K05783).
* 3-Fluorobenzoate => 5-Fluorocyclohexadiene-cis,cis-1,2-diol-1-carboxylate. Reaction R08109: 3-Fluorobenzoate + NADH + H+ + Oxygen <=> 5-Fluorocyclohexadiene-cis,cis-1,2-diol-1-carboxylate + NAD+ [EC 1.14.12.10]. Catalysed by benzoate/toluate 1,2-dioxygenase subunit alpha (benA-xylX, K05549); benzoate/toluate 1,2-dioxygenase subunit beta (benB-xylY, K05550); benzoate/toluate 1,2-dioxygenase reductase component (benC-xylZ, K05784).
* 5-Fluorocyclohexadiene-cis,cis-1,2-diol-1-carboxylate => 4-Fluorocatechol. Reaction R08112: 5-Fluorocyclohexadiene-cis,cis-1,2-diol-1-carboxylate + NAD+ <=> 4-Fluorocatechol + NADH + CO2 + H+ [EC 1.3.1.25]. Catalysed by dihydroxycyclohexadiene carboxylate dehydrogenase (benD-xylL, K05783).
* 4-Fluorobenzoate => 4-Fluorocyclohexadiene-cis,cis-1,2-diol-1-carboxylate. Reaction R08110: 4-Fluorobenzoate + NADH + H+ + Oxygen <=> 4-Fluorocyclohexadiene-cis,cis-1,2-diol-1-carboxylate + NAD+ [EC 1.14.12.10]. Catalysed by benzoate/toluate 1,2-dioxygenase subunit alpha (benA-xylX, K05549); benzoate/toluate 1,2-dioxygenase subunit beta (benB-xylY, K05550); benzoate/toluate 1,2-dioxygenase reductase component (benC-xylZ, K05784).
* 4-Fluorocyclohexadiene-cis,cis-1,2-diol-1-carboxylate => 4-Fluorocatechol. Reaction R08113: 4-Fluorocyclohexadiene-cis,cis-1,2-diol-1-carboxylate + NAD+ <=> 4-Fluorocatechol + NADH + CO2 + H+ [EC 1.3.1.25]. Catalysed by dihydroxycyclohexadiene carboxylate dehydrogenase (benD-xylL, K05783).
* 4-Fluorobenzoate => 4-Fluorobenzoyl-CoA. Reaction R08117: 4-Fluorobenzoate + CoA + ATP <=> 4-Fluorobenzoyl-CoA + AMP + Diphosphate [EC 6.2.1.33]. Catalysed by 4-chlorobenzoate-CoA ligase (fcbA, K14417).
* 4-Fluorobenzoyl-CoA => 4-Hydroxybenzoyl-CoA. Reaction R08118: 4-Fluorobenzoyl-CoA + H2O <=> 4-Hydroxybenzoyl-CoA + Hydrofluoric acid [EC 3.8.1.7]. Catalysed by 4-chlorobenzoyl-CoA dehalogenase (fcbB, K14418).

Related pathways
* Benzoate degradation (map00362)
* Dioxin degradation (map00621)

Cross-references
* UMBBD: 3fb 4fb box dcb

References
* Schreiber A et al. Critical Reactions in Fluorobenzoic Acid Degradation by Pseudomonas sp. B13. Appl Environ Microbiol 39:58-67 (1980) doi:10.1128/AEM.39.1.58-67.1980
* Solyanikova IP et al. Conversion of 2-fluoromuconate to cis-dienelactone by purified enzymes of Rhodococcus opacus 1cp. Appl Environ Microbiol 69:5636-42 (2003) doi:10.1128/AEM.69.9.5636-5642.2003
* Carvalho MF et al. Degradation of fluorobenzene by Rhizobiales strain F11 via ortho cleavage of 4-fluorocatechol and catechol. Appl Environ Microbiol 72:7413-7 (2006) doi:10.1128/AEM.01162-06
* Chae JC et al. Identification of genes coding for hydrolytic dehalogenation in the metagenome derived from a denitrifying 4-chlorobenzoate degrading consortium. FEMS Microbiol Lett 281:203-9 (2008) doi:10.1111/j.1574-6968.2008.01106.x
* Rosenbrock P et al. Biodegradation of the herbicide bromoxynil and its plant cell wall bound residues in an agricultural soil. Pestic Biochem Physiol 78:49-57 (2004) doi:10.1016/j.pestbp.2003.09.002
* Topp E et al. Biodegradation of the herbicide bromoxynil (3,5-dibromo-4-hydroxybenzonitrile) by purified pentachlorophenol hydroxylase and whole cells of Flavobacterium sp. strain ATCC 39723 is accompanied by cyanogenesis. Appl Environ Microbiol 58:502-6 (1992) PMID:1610174
* PubMed ids linked to this entry: 12957954, 1610174, 16345496, 16980423, 18355280
